leukotriene B4 + reduced [NADPH--hemoprotein reductase] + O2 = 19-hydroxy-leukotriene B4 + oxidized [NADPH--hemoprotein reductase] + H2O + H(+)
Rhea reaction RHEA:53436

Left side:
- leukotriene B4 [leukotriene B4(1−)]: CHEBI:57461; formula C20H31O4, charge -1; SMILES CCCCC/C=C\C[C@@H](O)/C=C/C=C/C=C\[C@@H](O)CCCC(=O)[O-]
- reduced [NADPH--hemoprotein reductase]: GENERIC:11964; reactive part FMNH2 (CHEBI:57618)
- O2 [dioxygen]: CHEBI:15379; formula O2, charge 0; SMILES O=O
Right side:
- 19-hydroxy-leukotriene B4 [19-hydroxyleukotriene B4(1−)]: CHEBI:137390; formula C20H31O5, charge -1; SMILES CC(O)CCC/C=C\C[C@@H](O)/C=C/C=C/C=C\[C@@H](O)CCCC(=O)[O-]
- oxidized [NADPH--hemoprotein reductase]: GENERIC:11965; reactive part FMN (CHEBI:58210)
- H2O [water]: CHEBI:15377; formula H2O, charge 0; SMILES O
- H(+) [hydron]: CHEBI:15378; formula H, charge 1; SMILES [H+]
Reaction SMILES (left to right): CCCCC/C=C\C[C@@H](O)/C=C/C=C/C=C\[C@@H](O)CCCC(=O)[O-].CC1=C(C)C=C2C(=C1)NC1=C(NC(=O)NC1=O)N2C[C@H](O)[C@H](O)[C@H](O)COP(=O)([O-])[O-].O=O>>CC(O)CCC/C=C\C[C@@H](O)/C=C/C=C/C=C\[C@@H](O)CCCC(=O)[O-].CC1=C(C)C=C2C(=C1)/N=C1/C(=O)[N-]C(=O)N=C1N2C[C@H](O)[C@H](O)[C@H](O)COP(=O)([O-])[O-].[H]O[H].[H+]
Status: approved, chemically balanced.

Enzymes curated in Swiss-Prot (2 proteins, 2 organisms):
- Mus musculus (Mouse): Cyp4f3, Cytochrome P450 4F3 (Q99N16; physiological direction left-to-right; experimental; PMID:16380383, PMID:24632148)
- Rattus norvegicus (Rat): Cyp4f3, Cytochrome P450 4F3 (Q3MID2; physiological direction left-to-right; by similarity)

Literature: PMID:16380383, PMID:24632148
